HIF1A/ARNT
Signalling relations curated in SPIKE. Organism: Homo sapiens.

Complex with members: HIF1A, ARNT
Downstream: HIF1A/ARNT regulates (effect not stated) TERT by transcription regulation [Nishi 2004, PMID 15199161]
Downstream: HIF1A/ARNT regulates (effect not stated) BHLHE41 by transcription regulation [Miyazaki 2002, PMID 12354771]
Downstream: HIF1A/ARNT regulates (effect not stated) GAPDH by transcription regulation [Graven 1999, PMID 10542317]
Downstream: HIF1A/ARNT regulates (effect not stated) CP by transcription regulation [Mukhopadhyay 2000, PMID 10777486]
Downstream: HIF1A/ARNT regulates (effect not stated) EPO by transcription regulation [Wang 1993, PMID 8408001]
Downstream: HIF1A/ARNT regulates (effect not stated) FECH by transcription regulation [Liu 2004, PMID 15312748]
Downstream: HIF1A/ARNT regulates (effect not stated) FURIN by transcription regulation [McMahon 2005, PMID 15611046]
Downstream: HIF1A/ARNT regulates (effect not stated) ETS1 by transcription regulation [Oikawa 2001, PMID 11708773]
Downstream: HIF1A/ARNT regulates (effect not stated) ABCG2 by transcription regulation [Krishnamurthy 2004, PMID 15044468]
Downstream: HIF1A/ARNT regulates (effect not stated) MCL1 by transcription regulation [Piret 2005, PMID 15611089]
Downstream: HIF1A/ARNT regulates (effect not stated) SERPINE1 by transcription regulation [Fink 2002, PMID 11877282]
Downstream: HIF1A/ARNT regulates (effect not stated) NOS3 by transcription regulation [Coulet 2003, PMID 12963737]
Downstream: HIF1A/ARNT regulates (effect not stated) EGLN1 by transcription regulation [Metzen 2005, PMID 15563275]
Downstream: HIF1A/ARNT regulates (effect not stated) CXCR4 by transcription regulation [Staller 2003, PMID 13679920]
Downstream: HIF1A/ARNT regulates (effect not stated) ID2 by transcription regulation [Lofstedt 2004, PMID 15252039]
Downstream: HIF1A/ARNT regulates (effect not stated) BNIP3 by transcription regulation [Kothari 2003, PMID 12879018]
Downstream: HIF1A/ARNT regulates (effect not stated) TFF3 by transcription regulation [Furuta 2001, PMID 11342587]
Downstream: HIF1A/ARNT regulates (effect not stated) EGLN3 by transcription regulation [Pescador 2005, PMID 15823097]
Downstream: HIF1A/ARNT regulates (effect not stated) ALDOA by transcription regulation [Semenza 1996, PMID 8955077]
Downstream: HIF1A/ARNT regulates (effect not stated) ENO1 by transcription regulation [Semenza 1996, PMID 8955077]
Downstream: HIF1A/ARNT regulates (effect not stated) PGK1 by transcription regulation [Semenza 1996, PMID 8955077]
Downstream: HIF1A/ARNT regulates (effect not stated) PPP5C by transcription regulation [Zhou 2004, PMID 15328343]
Downstream: HIF1A/ARNT regulates (effect not stated) HSP90B1 by transcription regulation [Paris 2005, PMID 15620698]
Downstream: HIF1A/ARNT regulates (effect not stated) TFRC by transcription regulation [Tacchini 1999, PMID 10446187]
Downstream: HIF1A/ARNT regulates (effect not stated) LEP by transcription regulation [Ambrosini 2002, PMID 12084725]
Downstream: HIF1A/ARNT regulates (effect not stated) TGFB3 by transcription regulation [Nishi 2004, PMID 15155569]
Downstream: HIF1A/ARNT regulates (effect not stated) TF by transcription regulation [Rolfs 1997, PMID 9242677]
Downstream: HIF1A/ARNT regulates (effect not stated) CITED2 by transcription regulation [Bhattacharya 1999, PMID 9887100]
Downstream: HIF1A/ARNT regulates (effect not stated) ENG by transcription regulation [Sanchez-Elsner 2002, PMID 12228247]
Downstream: HIF1A/ARNT regulates (effect not stated) VEGFA by transcription regulation [Liu 1995, PMID 7641334]
Downstream: HIF1A/ARNT regulates (effect not stated) CA9 by transcription regulation [Grabmaier 2004, PMID 15184875]